Organism: Acidiphilium cryptum (strain JF-5)

Member: Fructose-1,6-bisphosphatase class 1, gene fbp (Acry_0821), UniProt A5FWQ8, EC 3.1.3.11
  beta-D-fructose 1,6-bisphosphate + H2O = beta-D-fructose 6-phosphate + phosphate [RHEA:11064]
  Cofactors: Mg(2+)
  Location: Cytoplasm
  Evidence for the pathway: by sequence model
Member: Triosephosphate isomerase, gene tpiA (Acry_1236), UniProt A5FXW5, EC 5.3.1.1
  D-glyceraldehyde 3-phosphate = dihydroxyacetone phosphate [RHEA:18585]
  Location: Cytoplasm
  Function: Involved in the gluconeogenesis. Catalyzes stereospecifically the conversion of dihydroxyacetone phosphate (DHAP) to D-glyceraldehyde-3-phosphate (G3P).
  Evidence for the pathway: by sequence model

Pathway: gluconeogenesis (carbohydrate biosynthesis) in Acidiphilium cryptum (strain JF-5).
